PEX19 (SGD:S000002223)
Organism: Saccharomyces cerevisiae S288C
Type: Gene Ontology causal activity model

Annotated activities:
- PEX19 acts in ER-dependent peroxisome organization [PMID 20427571]
- PEX19 acts in protein import into peroxisome membrane [PMID 10637226]
- PEX19 acts in peroxisome inheritance [PMID 22486971]
- PEX19 acts in obsolete protein exit from endoplasmic reticulum (input PEX3) [PMID 16009135]
- PEX19 acts in protein stabilization [PMID 16679311]
- PEX19 has peroxisome signal sequence receptor activity; input PEX17 [PMID 16679311]
- PEX19 has protein binding; input PEX19 [PMID 9418908]
- PEX19 has protein binding; input PEX17 [PMID 16679311]
Other statements:
- PEX19 (located in cytosol) [PMID 26928762]
- PEX19 (located in endoplasmic reticulum) [PMID 16009135]
- PEX19 (located in peroxisomal membrane) [PMID 9418908]
- PEX19 (part of peroxisomal importomer complex) [PMID 16679311]